Curated chemical-gene interactions, Comparative Toxicogenomics Database
Organism: organism not stated

The compound results in decreased activity of protein:
- PKD2 (PMID 16396941)

Interactions in context:
- the compound binds to and results in decreased activity of ASIC1 protein (PMID 19860742)
- the compound binds to and results in decreased activity of ASIC2 protein (PMID 19860742)
- the compound binds to and results in decreased activity of ASIC3 protein (PMID 19860742)
- the compound binds to and results in increased activity of CASR protein (PMID 7806584)

Compound: Gadolinium (MeSH D005682)
